# Fenaminosulf
KEGG compound C18937
Also called: para-Dimethylaminoazobenzenediazo sodium sulfonate

Properties:
Formula: C8H10N3O3S. Na
Exact mass: 251.0341
Mol weight: 251.24

Classification:
Pesticides > Obsolete pesticides > Fungicides > Others

Cross-references:
CAS: 140-56-7
PubChem: 124489609
ChEBI: 82078
